CG34353
Organism: Drosophila melanogaster

Receptors in cell-cell communication lists:
CG34353: listed by FlyPhoneDB2; other; high rank; annotation